Text mining of the figure suggests these Homo sapiens genes: XDH, OGDH, CGAS, TNF, MPO

Caption: The Relationship between Oxidative Stress and Angiogenesis in RA. (A) In the hypoxic microenvironment of RA synovium, NOX and XDH catalyze the conversion of O2 to ROS. ROS further promotes the formation of lipid peroxidation products such as MDA and 4-HNE, which in turn enhance the expression of VEGF. (B) Sites of ROS production within mitochondria: ROS is generated in the mitochondrial matrix, including complexes I and III and various metabolic enzymes. ROS generation also occurs at complex III in the mitochondrial intermembrane space. (C) Excessive ROS can induce cell death, triggering the cGAS/STING signaling pathway and producing a cascade of inflammatory cytokines. (D) Highly infiltrated inflammatory cells in RA joints, such as neutrophils and macrophages, secrete various pro-inflammatory cytokines. These cells can produce excessive ROS via various oxidases (NOX, MPO, XO, and iNOS) in the synovium, thereby triggering angiogenesis. NOX: NADPH oxidase; XDH: xanthine dehydrogenase; SOD: superoxide dismutase; MDA: malondialdehyde; 4-HNE: 4-hydroxynonenal; HRE: hypoxia response element; OMM: Outer mitochondrial membrane; IMS: intermembrane space; IMM: inner mitochondrial membrane; OGDH: 2-oxoglutarate dehydrogenase; PDH: pyruvate dehydrogenase; GPDH: glycerol-3-phosphate dehydrogenase; FQR: flavin-containing quinone oxidoreductase; mtDNA: mitochondrial DNA; PTPC: permeability transition pore complex; MPO: myeloperoxidase; XO: xanthine oxidase
Paper: Angiogenesis in rheumatoid Arthritis: Pathological characterization, pathogenic mechanisms, and nano-targeted therapeutic strategies. Fang Zhao, et al. Bioact Mater. 2025 Aug;50(NA). PMC12124647, F7
Pathway figure: Relationship between Oxidative Stress and Angiogenesis in RA
